Synthesis of 12-eicosatetraenoic acid derivatives

Organism: Homo sapiens
Source: Reactome R-HSA-2142712; GO: lipoxygenase pathway (GO:0019372)

The 12-eicosatetraenoic acids: 12-hydroperoxy-eicosatetraenoate (12-HpETE), 12-hydroxyeicosatetraenoate (12-HETE) and 12-oxo-eicosatetraenoate (12-oxoETE) are formed after the initial step of arachidonate oxidation by the arachidonate 12 and 15 lipoxygenases (ALOX12, ALOX12B and ALOX15 respectively). This part of the pathway is bifurcated at the level of 12S-hydroperoxy-eicosatetraenoate (12S-HpETE), which can either be reduced to 12S-hydro-eicosatetraenoate (12S-HETE) or converted to hepoxilins (Buczynski et al. 2009, Vance & Vance 2008).
References, PMID: 19244215

Parent pathway: Arachidonate metabolism

Steps, following the curated links (steps without a link are placed after those that make their inputs):

(1) Arachidonate is oxidised to 12S-HpETE by ALOX12/15
Inputs: AA + O2
Outputs: 12S-HpETE
Location: cytosol
Enzyme or catalyst: ALOX12/15, arachidonate 12(S)-lipoxygenase activity (EC 1.13.11.31)
Arachidonate 12-lipoxygenase, 12S-type (ALOX12) (Funk et al. 1990, Izumi et al. 1990) and arachidonate 15-lipoxygenase (ALOX15) (Kuhn et al. 1993, Sigal et al. 1990) convert arachidonate into 12S-hydroperoxy-eicosatetraenoic acid (12S-HpETE).
Where:
  AA = arachidonate
  ALOX12/15 = any of ALOX12:Fe2+, ALOX15:Fe2+
  ALOX12:Fe2+ = complex of ALOX12, Fe2+
  ALOX15:Fe2+ = complex of ALOX15, Fe2+
References, PMID: 2217179, 2318885, 2377602, 8334154
Follows, from another pathway: SLC27A1 transports arachidonate across the ER membrane (in Arachidonate metabolism)
Followed by: step 2

(2) 12S-HpETE is reduced to 12S-HETE by GPX1/2/4
Inputs: 12S-HpETE + 2 GSH
Outputs: 12S-HETE + GSSG + H2O
Location: cytosol
Enzyme or catalyst: GPX1/2/4, glutathione peroxidase activity (EC 1.11.1.9)
Glutathione peroxidase 1 (GPX1) (Bryant et al. 1982, Sutherland et al. 2001), 2 (GPX2) (Chu et al. 1993), and 4 (Bryant et al. 1982, Sutherland et al. 2001) are involved in converting 12S-hydroperoxy-eicosatetraenoic acid (12S-HpETE) to 12S-hydro-eicosatetraenoic acid (12S-HETE). GPXs are selenoenzymes that are responsible for reducing the cellular peroxide. Cellular GPXs compete with hepoxilins A3 (HXA3) synthase for 12S-HpETE as substrate either to produce 12S-HETE or to convert to HXA3, respectively.
Where:
  GSH = glutathionate(1-)
  GSSG = glutathione disulfide(2-)
  GPX1/2/4 = any of GPX1 tetramer, L-selenocysteine-residue-GPX4(?-197), GPX2 tetramer
  GPX1 tetramer = complex of 4 L-selenocysteine residue-GPX1
  L-selenocysteine residue-GPX1: with L-selenocysteine residue at 49
  L-selenocysteine-residue-GPX4(?-197): with L-selenocysteine residue at 73
  GPX2 tetramer = complex of 4 L-selenocysteine-residue-GPX2
  L-selenocysteine-residue-GPX2: with L-selenocysteine residue at 40
References, PMID: 11115402, 6816802, 8428933

(3) Arachidonate is oxidised to 12R-HpETE by ALOX12B
Inputs: AA + O2
Outputs: 12R-HpETE
Location: cytosol
Enzyme or catalyst: ALOX12B:Fe2+, arachidonate 12(S)-lipoxygenase activity (EC 1.13.11.31)
The arachidonate 12-lipoxygenase, 12R-type (ALOX12B) oxidises arachidonate to 12R-hydroperoxy-eicosatetraenoate (12R-HpETE) (Boeglin et al. 1998).
Where:
  ALOX12B:Fe2+ = complex of Fe2+, ALOX12B
References, PMID: 9618483
Follows, from another pathway: SLC27A1 transports arachidonate across the ER membrane (in Arachidonate metabolism)
Followed by: step 4, step 5

(4) 12R-HpETE is reduced to 12R-HETE by GPX1/2/4
Inputs: 12R-HpETE + 2 GSH
Outputs: 12R-HETE + GSSG + H2O
Location: cytosol
Enzyme or catalyst: GPX1/2/4, glutathione peroxidase activity (EC 1.11.1.9)
Glutathione peroxidase 1 (GPX1) (Bryant et al. 1982, Sutherland et al. 2001), 2 (GPX2) (Chu et al. 1993), and 4 (Bryant et al. 1982, Sutherland et al. 2001) are involved in converting 12R-hydroperoxy-eicosatetraenoic acid (12R-HpETE) to 12R-hydro-eicosatetraenoic acid (12R-HETE).
References, PMID: 11115402, 6816802, 8428933

(5) ALOXE3 isomerises 12R-HpETE to HXA3
Inputs: 12R-HpETE
Outputs: HXA3
Location: cytosol
Enzyme or catalyst: ALOXE3, hydroperoxy icosatetraenoate isomerase activity (EC 5.4.4.7)
Hydroperoxide isomerase (ALOXE3, e-LOX-3) is a non-heme iron-containing lipoxygenase which is atypical in that it displays a prominent hydroperoxide isomerase activity and a reduced dioxygenase activity compared to other lipoxygenases. The hydroperoxide isomerase activity catalyses the isomerisation of hydroperoxides, derived from arachidonate and linoleate by ALOX12B, into epoxyalcohols (Yu et al. 2003).
In the skin, ALOXE3 acts downstream of ALOX12B on the linoleate moiety of esterified omega-hydroxyacyl-sphingosine (EOS) ceramides to produce an epoxy-ketone derivative, a crucial step in the conjugation of omega-hydroxyceramide to membrane proteins, important for the maintenance of the skin permeability barrier and protection against water loss. Loss-of-function mutations in ALOX12B and ALOXE3 represent the second most common cause of autosomal recessive congenital ichthyosis, a hereditary disorder of keratinization (Yu et al. 2005, Wang et al. 2015). Targeted disruption of these genes in mice resulted in neonatal death due to a severely impaired permeability barrier function (Zheng et al. 2011).
Where:
  HXA3 = hepoxilin A3(1-)
References, PMID: 15629692, 26370990, 12881489, 21558561

(6) Arachidonate is converted to 12-oxoETE by ALOX12
Inputs: AA
Outputs: 12-oxoETE
Location: cytosol
Enzyme or catalyst: ALOX12:Fe2+, arachidonate 12(S)-lipoxygenase activity (EC 1.13.11.31)
Arachidonate 12-lipoxygenase, 12S-type (ALOX12) catalyses the formation of 12-oxo-eicosatetraenoic acid (12-oxoETE) from arachidonic acid. This conversion has been observed when normal human epidermis is exposed to arachidonate and with the purified recombinant enzyme in vitro (Anton & Vila 2000).
References, PMID: 10692117
Follows, from another pathway: SLC27A1 transports arachidonate across the ER membrane (in Arachidonate metabolism)

Genes (7): ALOX12, ALOX12B, ALOX15, ALOXE3, GPX1, GPX2, GPX4